Relations of Homo sapiens PHPT1 in HumanCyc, through Pathway Commons
The pairs below are inferred automatically from reactions and complexes. Any citations are for those, not for the pair itself.

PHPT1 catalyses a step that precedes the step catalysed by RIOX1 [PMID 10687958, 17200567, 23103944]; RIOX2 [PMID 10687958, 17200567, 23103944].